Type: protein
Organism: Homo sapiens

Curated causal relations that act on it:
Ub:E2 (complex: E2 conjugating enzyme, Ubiquitin) up-regulates the activity of [this protein] by ubiquitination.
  Evidence (PMID 34199813; Homo sapiens): The ubiquitination process is mediated sequentially by three classes of enzymes consisting of a Ub-activating enzyme E1, a Ub-conjugating enzyme E2, and a Ub ligase E3. Ub is first activated by E1 in an adenosine 5′-triphosphate (ATP)-dependent manner t

Regulated entity: PEX12
Identifier: O00623
Protein name: Peroxisome assembly protein 12